# Ripazepam (USAN/INN)
KEGG drug D05733

[Properties]
Formula: C15H16N4O
Exact mass: 268.1324
Mol weight: 268.3137

[Efficacy]
Minor tranquilizer

[Comment]
Same as: C19518

[Cross-references]
CAS: 26308-28-1
PubChem: 47207394
ChEBI: 82529
LigandBox: D05733
NIKKAJI: J20.440D
